# U-box domain containing
Organism: Homo sapiens
Source: HGNC, mainclass

Members (7):
PPIL2, PRPF19, STUB1, UBE4A, UBE4B, UBOX5, WDSUB1